MNXR136371: phosphopantothenate-cysteine ligase

Reaction: diphosphate (MNXM11) + AMP (MNXM728294) + N-[(R)-4-phosphopantothenoyl]-L-cysteine (MNXM730898) = (R)-4'-phosphopantetheine (MNXM373) + ATP (MNXM3) + L-cysteine (MNXM738068)
Not balanced or not checked.
Compounds:
- diphosphate (MNXM11; chebi:33019), HO7P2, charge -3, SMILES [H]OP(=O)([O-])OP(=O)([O-])[O-]
- AMP (MNXM728294; chebi:456215), C10H12N5O7P, charge -2, SMILES NC1=NC=NC2=C1N=CN2[C@@H]1O[C@H](COP(=O)([O-])[O-])[C@@H](O)[C@H]1O
- N-[(R)-4-phosphopantothenoyl]-L-cysteine (MNXM730898; chebi:59458), C12H20N2O9PS, charge -3, SMILES CC(C)(COP(=O)([O-])[O-])[C@@H](O)C(=O)NCCC(=O)N[C@@H](CS)C(=O)[O-]
- (R)-4'-phosphopantetheine (MNXM373; chebi:61723), C11H21N2O7PS, charge -2, SMILES CC(C)(COP(=O)([O-])[O-])[C@@H](O)C(=O)NCCC(=O)NCCS
- ATP (MNXM3; chebi:30616), C10H12N5O13P3, charge -4, SMILES NC1=NC=NC2=C1N=CN2[C@@H]1O[C@H](COP(=O)([O-])OP(=O)([O-])OP(=O)([O-])[O-])[C@@H](O)[C@H]1O
- L-cysteine (MNXM738068; chebi:35235), C3H7NO2S, charge 0, SMILES [NH3+][C@@H](CS)C(=O)[O-]

The same reaction in each source database:
- ModelSEED rxn10624 (phosphopantothenate-cysteine ligase; (R)-4'-Phosphopantothenate:L-cysteine ligase): ATP + L-Cysteine + Phosphopantetheine = PPi + AMP + (R)-4'-Phosphopantothenoyl-L-cysteine
